Molecular Mechanisms of 2, 3′, 4, 4′, 5-Pentachlorobiphenyl-Induced Thyroid Dysfunction in FRTL-5 Cells
Molecular Mechanisms of 2, 3′, 4, 4′, 5-Pentachlorobiphenyl-Induced Thyroid Dysfunction in FRTL-5 Cells. Hui Yang, et al. PLoS One. 2015;10(3):e0120133. PMC4366388, F1

NIS is located on the outer membrane of the thyrocyte. Its function is to pump sodium out of the follicular cells while pumping iodide into the follicular cells (A); PCB118 stimulates cells, activates the PI3K/Akt signaling pathway, and increases Akt phosphorylation levels, after which p-Akt phosphorylates its downstream target gene FoxO3a (B).
